4-amino-4-deoxy-beta-L-arabinose-lipid A biosynthesis in Enterobacter sp. (strain 638)

Class: Lipopolysaccharide metabolism

Member: Undecaprenyl phosphate-alpha-4-amino-4-deoxy-L-arabinose arabinosyl transferase, gene arnT (Ent638_2075), UniProt A4WAM1, EC 2.4.2.43
  4-amino-4-deoxy-alpha-L-arabinopyranosyl di-trans,octa-cis-undecaprenyl phosphate + lipid IVA = lipid IIA + di-trans,octa-cis-undecaprenyl phosphate.
  Location: Cell inner membrane; Multi-pass membrane protein
  Evidence for the pathway: by sequence model
